Organism: Escherichia coli K-12 MG1655

## Pathways
phospholipid biosynthesis (CL(19:0cycv8c/16:0/16:0/17:0cycw7c)) (PW001324); phospholipid biosynthesis (CL(19:0cycv8c/16:0/16:1(9Z)/19:0cycv8c)) (PW001326); phospholipid biosynthesis (CL(19:0cycv8c/16:0/17:0cycw7c/16:0)) (PW001331); phospholipid biosynthesis (CL(19:0cycv8c/16:0/17:0cycw7c/17:0cycw7c)) (PW001332); phospholipid biosynthesis (CL(19:0cycv8c/16:0/17:0cycw7c/19:0cycv8c)) (PW001333); phospholipid biosynthesis (CL(19:0cycv8c/16:0/18:1(9Z)/19:0cycv8c)) (PW001334); phospholipid biosynthesis (CL(19:0cycv8c/16:0/19:0cycv8c/14:0)) (PW001340); phospholipid biosynthesis (CL(19:0cycv8c/16:0/19:0cycv8c/16:1(9Z))) (PW001341); phospholipid biosynthesis (CL(19:0cycv8c/16:0/19:0cycv8c/17:0cycw7c)) (PW001372); phospholipid biosynthesis (CL(19:0cycv8c/16:0/19:0cycv8c/18:1(9Z))) (PW001373); phospholipid biosynthesis (CL(19:0cycv8c/16:1(9Z)/14:0/14:0)) (PW001374); phospholipid biosynthesis (CL(19:0cycv8c/16:1(9Z)/14:0/16:1(9Z))) (PW001375); phospholipid biosynthesis (CL(19:0cycv8c/16:1(9Z)/14:0/19:0cycv8c)) (PW001376); phospholipid biosynthesis (CL(19:0cycv8c/16:1(9Z)/16:1(9Z)/14:0)) (PW001377); phospholipid biosynthesis (CL(19:0cycv8c/16:1(9Z)/16:1(9Z)/17:0cycw7c)) (PW001383); phospholipid biosynthesis (CL(19:0cycv8c/16:1(9Z)/17:0cycw7c/16:1(9Z))) (PW001384); phospholipid biosynthesis (CL(19:0cycv8c/16:1(9Z)/17:0cycw7c/17:0cycw7c)) (PW001385); phospholipid biosynthesis (CL(19:0cycv8c/16:1(9Z)/17:0cycw7c/19:0cycv8c)) (PW001386); phospholipid biosynthesis (CL(19:0cycv8c/16:1(9Z)/18:1(9Z)/19:0cycv8c)) (PW001387); phospholipid biosynthesis (CL(19:0cycv8c/16:1(9Z)/19:0cycv8c/14:0)) (PW001388); phospholipid biosynthesis (CL(19:0cycv8c/16:1(9Z)/19:0cycv8c/16:1(9Z))) (PW001394); phospholipid biosynthesis (CL(19:0cycv8c/16:1(9Z)/19:0cycv8c/17:0cycw7c)) (PW001395); phospholipid biosynthesis (CL(19:0cycv8c/16:1(9Z)/19:0cycv8c/18:1(9Z))) (PW001396); phospholipid biosynthesis (CL(19:0cycv8c/17:0cycw7c/14:0/14:0)) (PW001397); phospholipid biosynthesis (CL(19:0cycv8c/17:0cycw7c/14:0/17:0cycw7c)) (PW001403); phospholipid biosynthesis (CL(19:0cycv8c/17:0cycw7c/14:0/19:0cycv8c)) (PW001404); phospholipid biosynthesis (CL(19:0cycv8c/17:0cycw7c/17:0cycw7c/14:0)) (PW001405); phospholipid biosynthesis (CL(19:0cycv8c/17:0cycw7c/17:0cycw7c/19:0cycv8c)) (PW001406); phospholipid biosynthesis (CL(19:0cycv8c/17:0cycw7c/19:0cycv8c/14:0)) (PW001407); phospholipid biosynthesis (CL(19:0cycv8c/17:0cycw7c/19:0cycv8c/17:0cycw7c)) (PW001408); phospholipid biosynthesis (CL(19:0cycv8c/18:1(9Z)/14:0/14:0)) (PW001414); phospholipid biosynthesis (CL(19:0cycv8c/18:1(9Z)/14:0/18:1(9Z))) (PW001415); phospholipid biosynthesis (CL(19:0cycv8c/18:1(9Z)/14:0/19:0cycv8c)) (PW001420); phospholipid biosynthesis (CL(19:0cycv8c/18:1(9Z)/17:0cycw7c/17:0cycw7c)) (PW001422); phospholipid biosynthesis (CL(19:0cycv8c/18:1(9Z)/17:0cycw7c/18:1(9Z))) (PW001423); phospholipid biosynthesis (CL(19:0cycv8c/18:1(9Z)/18:1(9Z)/14:0)) (PW001424); phospholipid biosynthesis (CL(19:0cycv8c/18:1(9Z)/18:1(9Z)/17:0cycw7c)) (PW001426); phospholipid biosynthesis (CL(19:0cycv8c/18:1(9Z)/19:0cycv8c/14:0)) (PW001428); phospholipid biosynthesis (CL(19:0cycv8c/19:0cycv8c/14:0/14:0)) (PW001432); phospholipid biosynthesis (CL(19:0cycv8c/19:0cycv8c/14:0/15:0cyclo)) (PW001433); phospholipid biosynthesis (CL(19:0cycv8c/19:0cycv8c/14:0/16:0)) (PW001434); phospholipid biosynthesis (CL(19:0cycv8c/19:0cycv8c/14:0/16:1(9Z))) (PW001435); phospholipid biosynthesis (CL(19:0cycv8c/19:0cycv8c/14:0/17:0cycw7c)) (PW001436); phospholipid biosynthesis (CL(19:0cycv8c/19:0cycv8c/14:0/18:1(9Z))) (PW001438); phospholipid biosynthesis (CL(19:0cycv8c/19:0cycv8c/14:0/19:0cycv8c)) (PW001443); phospholipid biosynthesis (CL(19:0cycv8c/19:0cycv8c/17:0cycw7c/14:0)) (PW001444); phospholipid biosynthesis (CL(19:0cycv8c/19:0cycv8c/17:0cycw7c/16:0)) (PW001445); phospholipid biosynthesis (CL(19:0cycv8c/19:0cycv8c/17:0cycw7c/16:1(9Z))) (PW001446); phospholipid biosynthesis (CL(19:0cycv8c/19:0cycv8c/17:0cycw7c/17:0cycw7c)) (PW001447); phospholipid biosynthesis (CL(19:0cycv8c/19:0cycv8c/19:0cycv8c/14:0)) (PW001448); phospholipid biosynthesis (CL(19:0cycw8c/10:0/10:0/10:0)) (PW001994); phospholipid biosynthesis (CL(19:1(9Z)/16:1(9Z)/19:1(9Z)/16:1(9Z))) (PW001995); phospholipid biosynthesis (CL(19:iso/10:0(3-OH)/10:0/10:0)) (PW001996); phospholipid biosynthesis (CL(19:iso/10:0(3-OH)/19:iso/10:0(3-OH))) (PW001997); phospholipid biosynthesis (CL(19:iso/10:0/19:iso/10:0)) (PW001998); phospholipid biosynthesis (CL(19:iso/12:0(3-OH)/12:0/12:0)) (PW001999); phospholipid biosynthesis (CL(19:iso/12:0(3-OH)/19:iso/12:0(3-OH))) (PW002000); phospholipid biosynthesis (CL(19:iso/12:0/19:iso/12:0)) (PW002001); phospholipid biosynthesis (CL(19:iso/14:0(3-OH)/14:0/14:0)) (PW002002); phospholipid biosynthesis (CL(19:iso/14:0(3-OH)/19:iso/14:0(3-OH))) (PW002004); phospholipid biosynthesis (CL(19:iso/14:0/14:0/14:0)) (PW002005); phospholipid biosynthesis (CL(19:iso/14:0/19:iso/14:0)) (PW002006); phospholipid biosynthesis (CL(19:iso/17:0cycw7c/19:0/19:0)) (PW002007); phospholipid biosynthesis (CL(19:iso/19:0cycv8c/19:0/19:0)) (PW002008); phospholipid biosynthesis (CL(19:iso/19:iso/19:iso/19:iso)) (PW002009); phospholipid biosynthesis (PE(16:0/10:0(3-OH))) (PW001741); phospholipid biosynthesis (PE(16:0/12:0(3-OH))) (PW001744); phospholipid biosynthesis (PE(16:0/18:0)) (PW001748); phospholipid biosynthesis (PE(16:0/19:iso)) (PW001751); phospholipid biosynthesis (PE(16:1(9Z)/10:0(3-OH))) (PW001753); phospholipid biosynthesis (PE(16:1(9Z)/12:0(3-OH))) (PW001755); phospholipid biosynthesis (PE(16:1(9Z)/18:0)) (PW001758); phospholipid biosynthesis (PE(16:1(9Z)/19:iso)) (PW001760); phospholipid biosynthesis (PE(18:0/14:0)) (PW001765); phospholipid biosynthesis (PE(18:0/16:0)) (PW001767); phospholipid biosynthesis (PE(18:0/16:1(9Z))) (PW001770); phospholipid biosynthesis (PE(18:0/18:0)) (PW001772); phospholipid biosynthesis (PE(18:0/18:1(9Z))) (PW001774); phospholipid biosynthesis (PE(18:1(9Z)/10:0(3-OH))) (PW001779); phospholipid biosynthesis (PE(18:1(9Z)/12:0(3-OH))) (PW001780); phospholipid biosynthesis (PE(19:iso/10:0)) (PW001786); phospholipid biosynthesis (PE(19:iso/12:0)) (PW001787); phospholipid biosynthesis CDP-DG(10:0/10:0) I (PW001743); phospholipid biosynthesis CDP-DG(10:0/10:0) II (PW001815); phospholipid biosynthesis CDP-DG(10:0/10:0) III (PW001816); phospholipid biosynthesis CDP-DG(10:0/10:0) IV (PW001817); phospholipid biosynthesis CDP-DG(10:0/12:0) (PW001746); phospholipid biosynthesis CDP-DG(10:0/12:0) II (PW001818); phospholipid biosynthesis CDP-DG(10:0/12:0) III (PW001819); phospholipid biosynthesis CDP-DG(10:0/12:0) IV (PW001820); phospholipid biosynthesis CDP-DG(10:0/14:0) (PW001747); phospholipid biosynthesis CDP-DG(10:0/14:0) II (PW001821); phospholipid biosynthesis CDP-DG(10:0/14:0) III (PW001822); phospholipid biosynthesis CDP-DG(10:0/14:0) IV (PW001823); phospholipid biosynthesis CDP-DG(10:0/15:0) (PW001749); phospholipid biosynthesis CDP-DG(10:0/15:0) II (PW001826); phospholipid biosynthesis CDP-DG(10:0/15:0) III (PW001825); phospholipid biosynthesis CDP-DG(10:0/16:0) (PW001750); phospholipid biosynthesis CDP-DG(10:0/16:0) II (PW001827); phospholipid biosynthesis CDP-DG(10:0/16:1(9Z)) (PW001752); phospholipid biosynthesis CDP-DG(10:0/16:1(9Z)) II (PW001828); phospholipid biosynthesis CDP-DG(10:0/18:0) (PW001754); phospholipid biosynthesis CDP-DG(10:0/18:0) III (PW001833); phospholipid biosynthesis CDP-DG(10:0/18:1(9Z)) (PW001756); phospholipid biosynthesis CDP-DG(10:0/19:1(9Z)) (PW001763); phospholipid biosynthesis CDP-DG(10:0/19:1(9Z)) II (PW001829); phospholipid biosynthesis CDP-DG(10:0/19:1(9Z)) III (PW001830); phospholipid biosynthesis CDP-DG(10:0/19:1(9Z)) IV (PW001831); phospholipid biosynthesis CDP-DG(10:0/19:1(9Z)) V (PW001832); phospholipid biosynthesis CDP-DG(12:0/10:0) (PW001764); phospholipid biosynthesis CDP-DG(12:0/10:0) II (PW001834); phospholipid biosynthesis CDP-DG(12:0/10:0) III (PW001835); phospholipid biosynthesis CDP-DG(12:0/10:0) IV (PW001844); phospholipid biosynthesis CDP-DG(12:0/14:0) (PW001768); phospholipid biosynthesis CDP-DG(12:0/14:0) II (PW001836); phospholipid biosynthesis CDP-DG(12:0/14:0) III (PW001837); phospholipid biosynthesis CDP-DG(12:0/14:0) IV (PW001840); phospholipid biosynthesis CDP-DG(12:0/15:0) (PW001769); phospholipid biosynthesis CDP-DG(12:0/15:0) II (PW001838); phospholipid biosynthesis CDP-DG(12:0/15:0) III (PW001839); phospholipid biosynthesis CDP-DG(12:0/16:0) (PW001771); phospholipid biosynthesis CDP-DG(12:0/16:0) II (PW001841); phospholipid biosynthesis CDP-DG(12:0/16:1(9Z)) (PW001773); phospholipid biosynthesis CDP-DG(12:0/16:1(9Z)) II (PW001842); phospholipid biosynthesis CDP-DG(12:0/18:0) (PW001775); phospholipid biosynthesis CDP-DG(12:0/18:1(9Z)) (PW001777); phospholipid biosynthesis CDP-DG(12:0/18:1(9Z)) II (PW001843); phospholipid biosynthesis CDP-DG(12:0/19:1(9Z)) (PW001778); phospholipid biosynthesis CDP-DG(12:0/19:1(9Z)) II (PW001848); phospholipid biosynthesis CDP-DG(12:0/19:1(9Z)) III (PW001847); phospholipid biosynthesis CDP-DG(12:0/19:1(9Z)) IV (PW001846); phospholipid biosynthesis CDP-DG(12:0/19:1(9Z)) V (PW001845); phospholipid biosynthesis CDP-DG(14:0/10:0) (PW001793); phospholipid biosynthesis CDP-DG(14:0/10:0) II (PW001852); phospholipid biosynthesis CDP-DG(14:0/10:0) III (PW001851); phospholipid biosynthesis CDP-DG(14:0/10:0) IV (PW001850); phospholipid biosynthesis CDP-DG(14:0/12:0) (PW001794); phospholipid biosynthesis CDP-DG(14:0/12:0) II (PW001855); phospholipid biosynthesis CDP-DG(14:0/12:0) III (PW001854); phospholipid biosynthesis CDP-DG(14:0/12:0) IV (PW001853); phospholipid biosynthesis CDP-DG(14:0/15:0) (PW001795); phospholipid biosynthesis CDP-DG(14:0/15:0) II (PW001857); phospholipid biosynthesis CDP-DG(14:0/18:0) (PW001802); phospholipid biosynthesis CDP-DG(14:0/18:1(9Z)) (PW001803); phospholipid biosynthesis CDP-DG(14:0/19:1(9Z)) (PW001804); phospholipid biosynthesis CDP-DG(14:0/19:1(9Z)) II (PW001858); phospholipid biosynthesis CDP-DG(15:0/10:0) (PW001805); phospholipid biosynthesis CDP-DG(15:0/10:0) II (PW001859); phospholipid biosynthesis CDP-DG(15:0/12:0) (PW001806); phospholipid biosynthesis CDP-DG(15:0/12:0) II (PW001861); phospholipid biosynthesis CDP-DG(15:0/12:0) III (PW001862); phospholipid biosynthesis CDP-DG(15:0/14:0) (PW001807); phospholipid biosynthesis CDP-DG(15:0/15:0) (PW001808); phospholipid biosynthesis CDP-DG(15:0/16:0) (PW001809); phospholipid biosynthesis CDP-DG(15:0/16:1(9Z)) (PW001810); phospholipid biosynthesis CDP-DG(15:0/18:0) (PW001811); phospholipid biosynthesis CDP-DG(15:0/18:1(9Z)) (PW001812); phospholipid biosynthesis CDP-DG(15:0/19:1(9Z)) (PW001813); phospholipid biosynthesis CDP-DG(16:0/10:0) (PW001814); phospholipid biosynthesis CL(14:0/15:0cyclo/14:0/17:0cycw7c) (PW001029); phospholipid biosynthesis CL(14:0/16:0/14:0/14:0) (PW001031); phospholipid biosynthesis CL(14:0/16:0/14:0/16:0) (PW001032); phospholipid biosynthesis CL(14:0/16:0/14:0/16:1(9Z)) (PW001871); phospholipid biosynthesis CL(14:0/16:0/14:0/18:1(9Z)) (PW001033); phospholipid biosynthesis CL(14:0/16:0/14:0/19:0cycv8c) (PW001035); phospholipid biosynthesis CL(14:0/16:0/16:1(9Z)/14:0) (PW001036); phospholipid biosynthesis CL(14:0/16:0/18:1(9Z)/14:0) (PW001037); phospholipid biosynthesis CL(14:0/16:0/19:0cycv8c/14:0) (PW001038); phospholipid biosynthesis CL(14:0/16:1(9Z)/14:0/16:1(9Z)) (PW001039); phospholipid biosynthesis CL(14:0/16:1(9Z)/14:0/18:1(9Z)) (PW001040); phospholipid biosynthesis CL(14:0/16:1(9Z)/14:0/19:0cycv8c) (PW001041); phospholipid biosynthesis CL(14:0/16:1(9Z)/18:1(9Z)/14:0) (PW001042); phospholipid biosynthesis CL(14:0/16:1(9Z)/19:0cycv8c/14:0) (PW001043); phospholipid biosynthesis CL(14:0/18:1(9Z)/14:0/14:0) (PW001044); phospholipid biosynthesis CL(14:0/18:1(9Z)/14:0/17:0cycw7c) (PW001045); phospholipid biosynthesis CL(14:0/18:1(9Z)/14:0/18:1(9Z)) (PW001046); phospholipid biosynthesis CL(14:0/18:1(9Z)/14:0/19:0cycv8c) (PW001047); phospholipid biosynthesis CL(14:0/18:1(9Z)/17:0cycw7c/14:0) (PW001048); phospholipid biosynthesis CL(14:0/18:1(9Z)/19:0cycv8c/14:0) (PW001049); phospholipid biosynthesis CL(14:0/19:0cycv8c/14:0/17:0cycw7c) (PW001050); phospholipid biosynthesis CL(14:0/19:0cycv8c/14:0/19:0cycv8c) (PW001051); phospholipid biosynthesis CL(14:0/19:0cycv8c/17:0cycw7c/14:0) (PW001052); phospholipid biosynthesis CL(15:0cyclo/14:0/14:0/17:0cycw7c) (PW001053); phospholipid biosynthesis CL(15:0cyclo/14:0/16:1(9Z)/16:1(9Z)) (PW001054); phospholipid biosynthesis CL(15:0cyclo/14:0/17:0cycw7c/14:0) (PW001055); phospholipid biosynthesis CL(15:0cyclo/14:0/17:0cycw7c/17:0cycw7c) (PW001056); phospholipid biosynthesis CL(15:0cyclo/14:0/18:1(9Z)/18:1(9Z)) (PW001057); phospholipid biosynthesis CL(15:0cyclo/14:0/19:0cycv8c/19:0cycv8c) (PW001058); phospholipid biosynthesis CL(15:0cyclo/15:0cyclo/14:0/16:0) (PW001059); phospholipid biosynthesis CL(15:0cyclo/15:0cyclo/14:0/16:1(9Z)) (PW001060); phospholipid biosynthesis CL(15:0cyclo/15:0cyclo/14:0/18:1(9Z)) (PW001061); phospholipid biosynthesis CL(15:0cyclo/15:0cyclo/14:0/19:0cycv8c) (PW001062); phospholipid biosynthesis CL(15:0cyclo/15:0cyclo/16:0/14:0) (PW001066); phospholipid biosynthesis CL(15:0cyclo/15:0cyclo/16:0/16:1(9Z)) (PW001063); phospholipid biosynthesis CL(15:0cyclo/15:0cyclo/16:0/17:0cycw7c) (PW001067); phospholipid biosynthesis CL(15:0cyclo/15:0cyclo/16:0/18:1(9Z)) (PW001069); phospholipid biosynthesis CL(15:0cyclo/15:0cyclo/16:0/19:0cycv8c) (PW001070); phospholipid biosynthesis CL(15:0cyclo/15:0cyclo/16:1(9Z)/14:0) (PW001071); phospholipid biosynthesis CL(15:0cyclo/15:0cyclo/16:1(9Z)/16:0) (PW001072); phospholipid biosynthesis CL(15:0cyclo/15:0cyclo/16:1(9Z)/16:1(9Z)) (PW001068); phospholipid biosynthesis CL(15:0cyclo/15:0cyclo/16:1(9Z)/17:0cycw7c) (PW001073); phospholipid biosynthesis CL(15:0cyclo/15:0cyclo/16:1(9Z)/18:1(9Z)) (PW001074); phospholipid biosynthesis CL(15:0cyclo/15:0cyclo/16:1(9Z)/19:0cycv8c) (PW001075); phospholipid biosynthesis CL(15:0cyclo/15:0cyclo/17:0cycw7c/16:0) (PW001076); phospholipid biosynthesis CL(15:0cyclo/15:0cyclo/17:0cycw7c/16:1(9Z)) (PW001077); phospholipid biosynthesis CL(15:0cyclo/15:0cyclo/17:0cycw7c/17:0cycw7c) (PW001078); phospholipid biosynthesis CL(15:0cyclo/15:0cyclo/17:0cycw7c/18:1(9Z)) (PW001079); phospholipid biosynthesis CL(15:0cyclo/15:0cyclo/17:0cycw7c/19:0cycv8c) (PW001080); phospholipid biosynthesis CL(15:0cyclo/15:0cyclo/18:1(9Z)/14:0) (PW001081); phospholipid biosynthesis CL(15:0cyclo/15:0cyclo/18:1(9Z)/16:1(9Z)) (PW001083); phospholipid biosynthesis CL(15:0cyclo/15:0cyclo/18:1(9Z)/17:0cycw7c) (PW001084); phospholipid biosynthesis CL(15:0cyclo/15:0cyclo/18:1(9Z)/18:1(9Z)) (PW001085); phospholipid biosynthesis CL(15:0cyclo/15:0cyclo/18:1(9Z)/19:0cycv8c) (PW001086); phospholipid biosynthesis CL(15:0cyclo/15:0cyclo/19:0cycv8c/14:0) (PW001087); phospholipid biosynthesis CL(15:0cyclo/15:0cyclo/19:0cycv8c/15:0cyclo) (PW001088); phospholipid biosynthesis CL(15:0cyclo/15:0cyclo/19:0cycv8c/16:0) (PW001089); phospholipid biosynthesis CL(15:0cyclo/15:0cyclo/19:0cycv8c/16:1(9Z)) (PW001090); phospholipid biosynthesis CL(15:0cyclo/15:0cyclo/19:0cycv8c/17:0cycw7c) (PW001091); phospholipid biosynthesis CL(15:0cyclo/15:0cyclo/19:0cycv8c/18:1(9Z)) (PW001092); phospholipid biosynthesis CL(15:0cyclo/15:0cyclo/19:0cycv8c/19:0cycv8c) (PW001093); phospholipid biosynthesis CL(15:0cyclo/16:0/14:0/15:0cyclo) (PW001094); phospholipid biosynthesis CL(15:0cyclo/16:0/15:0cyclo/14:0) (PW001095); phospholipid biosynthesis CL(15:0cyclo/16:0/15:0cyclo/16:1(9Z)) (PW001096); phospholipid biosynthesis CL(15:0cyclo/16:0/15:0cyclo/17:0cycw7c) (PW001097); phospholipid biosynthesis CL(15:0cyclo/16:0/15:0cyclo/18:1(9Z)) (PW001098); phospholipid biosynthesis CL(15:0cyclo/16:0/15:0cyclo/19:0cycv8c) (PW001099); phospholipid biosynthesis CL(15:0cyclo/16:0/16:0/16:0) (PW001100); phospholipid biosynthesis CL(15:0cyclo/16:0/16:0/16:1(9Z)) (PW001102); phospholipid biosynthesis CL(15:0cyclo/16:0/16:0/17:0cycw7c) (PW001103); phospholipid biosynthesis CL(15:0cyclo/16:0/16:0/18:1(9Z)) (PW001104); phospholipid biosynthesis CL(15:0cyclo/16:0/16:0/19:0cycv8c) (PW001105); phospholipid biosynthesis CL(15:0cyclo/16:0/16:1(9Z)/15:0cyclo) (PW001107); phospholipid biosynthesis CL(15:0cyclo/16:0/16:1(9Z)/16:0) (PW001106); phospholipid biosynthesis CL(15:0cyclo/16:0/16:1(9Z)/16:1(9Z)) (PW001108); phospholipid biosynthesis CL(15:0cyclo/16:0/17:0cycw7c/15:0cyclo) (PW001101); phospholipid biosynthesis CL(15:0cyclo/16:0/17:0cycw7c/16:0) (PW001109); phospholipid biosynthesis CL(15:0cyclo/16:0/17:0cycw7c/17:0cycw7c) (PW001110); phospholipid biosynthesis CL(15:0cyclo/16:0/18:1(9Z)/15:0cyclo) (PW001111); phospholipid biosynthesis CL(15:0cyclo/16:0/18:1(9Z)/16:0) (PW001112); phospholipid biosynthesis CL(15:0cyclo/16:0/18:1(9Z)/18:1(9Z)) (PW001113); phospholipid biosynthesis CL(15:0cyclo/16:0/19:0cycv8c/16:0) (PW001115); phospholipid biosynthesis CL(15:0cyclo/16:0/19:0cycv8c/19:0cycv8c) (PW001116); phospholipid biosynthesis CL(15:0cyclo/16:1(9Z)/14:0/15:0cyclo) (PW001117); phospholipid biosynthesis CL(15:0cyclo/16:1(9Z)/14:0/16:1(9Z)) (PW001118); phospholipid biosynthesis CL(15:0cyclo/16:1(9Z)/15:0cyclo/14:0) (PW001119); phospholipid biosynthesis CL(15:0cyclo/16:1(9Z)/15:0cyclo/16:1(9Z)) (PW001120); phospholipid biosynthesis CL(15:0cyclo/16:1(9Z)/15:0cyclo/17:0cycw7c) (PW001121); phospholipid biosynthesis CL(15:0cyclo/16:1(9Z)/15:0cyclo/18:1(9Z)) (PW001122); phospholipid biosynthesis CL(15:0cyclo/16:1(9Z)/15:0cyclo/19:0cycv8c) (PW001123); phospholipid biosynthesis CL(15:0cyclo/16:1(9Z)/16:0/16:0) (PW001124); phospholipid biosynthesis CL(15:0cyclo/16:1(9Z)/16:0/16:1(9Z)) (PW001125); phospholipid biosynthesis CL(15:0cyclo/16:1(9Z)/16:1(9Z)/14:0) (PW001126); phospholipid biosynthesis CL(15:0cyclo/16:1(9Z)/16:1(9Z)/15:0cyclo) (PW001127); phospholipid biosynthesis CL(15:0cyclo/16:1(9Z)/16:1(9Z)/16:0) (PW001128); phospholipid biosynthesis CL(15:0cyclo/16:1(9Z)/16:1(9Z)/16:1(9Z)) (PW001129); phospholipid biosynthesis CL(15:0cyclo/16:1(9Z)/16:1(9Z)/17:0cycw7c) (PW001130); phospholipid biosynthesis CL(15:0cyclo/16:1(9Z)/16:1(9Z)/18:1(9Z)) (PW001131); phospholipid biosynthesis CL(15:0cyclo/16:1(9Z)/16:1(9Z)/19:0cycv8c) (PW001132); phospholipid biosynthesis CL(15:0cyclo/16:1(9Z)/17:0cycw7c/15:0cyclo) (PW001133); phospholipid biosynthesis CL(15:0cyclo/16:1(9Z)/17:0cycw7c/16:1(9Z)) (PW001134); phospholipid biosynthesis CL(15:0cyclo/16:1(9Z)/17:0cycw7c/17:0cycw7c) (PW001135); phospholipid biosynthesis CL(15:0cyclo/16:1(9Z)/18:1(9Z)/15:0cyclo) (PW001136); phospholipid biosynthesis CL(15:0cyclo/16:1(9Z)/18:1(9Z)/16:1(9Z)) (PW001137); phospholipid biosynthesis CL(15:0cyclo/16:1(9Z)/18:1(9Z)/18:1(9Z)) (PW001138); phospholipid biosynthesis CL(15:0cyclo/16:1(9Z)/19:0cycv8c/15:0cyclo) (PW001139); phospholipid biosynthesis CL(15:0cyclo/16:1(9Z)/19:0cycv8c/16:1(9Z)) (PW001140); phospholipid biosynthesis CL(15:0cyclo/16:1(9Z)/19:0cycv8c/19:0cycv8c) (PW001141); phospholipid biosynthesis CL(15:0cyclo/17:0cycw7c/14:0/14:0) (PW001142); phospholipid biosynthesis CL(15:0cyclo/17:0cycw7c/14:0/17:0cycw7c) (PW001143); phospholipid biosynthesis CL(15:0cyclo/17:0cycw7c/15:0cyclo/17:0cycw7c) (PW001144); phospholipid biosynthesis CL(15:0cyclo/17:0cycw7c/16:0/16:0) (PW001145); phospholipid biosynthesis CL(15:0cyclo/17:0cycw7c/16:0/17:0cycw7c) (PW001146); phospholipid biosynthesis CL(15:0cyclo/17:0cycw7c/16:1(9Z)/16:1(9Z)) (PW001147); phospholipid biosynthesis CL(15:0cyclo/17:0cycw7c/16:1(9Z)/17:0cycw7c) (PW001148); phospholipid biosynthesis CL(15:0cyclo/17:0cycw7c/17:0cycw7c)/16:0) (PW001151); phospholipid biosynthesis CL(15:0cyclo/17:0cycw7c/17:0cycw7c/14:0) (PW001149); phospholipid biosynthesis CL(15:0cyclo/17:0cycw7c/17:0cycw7c/15:0cyclo) (PW001150); phospholipid biosynthesis CL(15:0cyclo/17:0cycw7c/17:0cycw7c/16:1(9Z)) (PW001152); phospholipid biosynthesis CL(15:0cyclo/17:0cycw7c/17:0cycw7c/17:0cycw7c) (PW001153); phospholipid biosynthesis CL(15:0cyclo/17:0cycw7c/17:0cycw7c/18:1(9Z)) (PW001154)

Protein: Acyl carrier protein (acpP, b1094, UniProt P0A6A8); also called ACP, Cytosolic-activating factor, CAF, Fatty acid synthase acyl carrier protein (part 2 of 3)